Tyrosine metabolism in Pseudomonas aeruginosa UCBPP-PA14
Subsystem of Pseudomonas aeruginosa PA14 (BioModels MODEL2205090001), a genome-scale metabolic model of Pseudomonas aeruginosa UCBPP-PA14. It holds 13 reactions and 15 genes.
The model assigns no subsystems; reactions are grouped by the KEGG pathway of their KEGG reaction, so a group may be only a fragment of its pathway.

1. HPA monooxygenase (3HPAOX), EC 1.14.14.9, 1.14.13.3, 1.5.1.36
   3 Hydroxyphenylacetic acid + FADH2 + O2 → 3-4-Dihydroxyphenylacetate + FAD + H2O + H+  (cytosol)
   Genes: PA14_10990 and PA14_11000

2. 3 4 dihydroxyphenylacetate 2 3 dioxygenase (DHPDO), EC 1.13.11.15
   O2 + 3-4-Dihydroxyphenylacetate → H+ + 2-Hydroxy-5-carboxymethylmuconate-Semialdehyde  (cytosol)
   Genes: PA14_10620

3. 4 carboxy 2 hydroxymuconate 6 semialdehyde dehydrogenase (CMCMSAD), EC 1.2.1.60, 1.1.1.312
   H2O + NAD+ + 2-Hydroxy-5-carboxymethylmuconate-Semialdehyde → 2 H+ + NADH + 5-Carboxymethyl-2-hydroxymuconate  (cytosol)
   Genes: PA14_10630

4. 5 carboxymethyl 2 hydroxymuconate delta isomerase (CMHMI), EC 5.3.3.10
   5-Carboxymethyl-2-hydroxymuconate → 5-Carboxy-2-oxohept-3-enedioate  (cytosol)
   Genes: PA14_10610 or PA14_39100

5. 2-oxo-hept-3-ene-1,7-dioate hydratase (OHEDH), EC 4.2.1.-
   H2O + 2-Oxohept-3-ene-1,7-dioate → 2,4-Dihydroxyhept-2-enedioate  (cytosol)
   Genes: PA14_10590

6. 2,4-dihydroxyhept-2-ene-1,7-dioic acid aldolase (DHEDAA), EC 4.1.2.52, 4.1.2.-
   2,4-Dihydroxyhept-2-enedioate → Pyruvate + Succinic semialdehyde  (cytosol)
   Genes: PA14_10570

7. Succinate-semialdehyde dehydrogenase (NADP) (SSALy), EC 1.2.1.79, 1.2.1.16, 1.2.1.20
   H2O + NADP+ + Succinic semialdehyde → 2 H+ + NADPH + Succinate  (cytosol)
   Genes: PA14_03430

8. Tyrosine transaminase (TYRTA), EC 2.6.1.1, 2.6.1.5, 2.6.1.57, 2.6.1.9
   2-Oxoglutarate + L-Tyrosine ⇌ 3-(4-Hydroxyphenyl)pyruvate + L-Glutamate  (cytosol)
   Genes: PA14_23500

9. 4 Hydroxyphenylpyruvateoxygen oxidoreductase (34HPPOR), EC 1.13.11.27
   3-(4-Hydroxyphenyl)pyruvate + O2 → CO2 + Homogentisate  (cytosol)
   Genes: PA14_53070

10. Homogentisateoxygen 1 2 oxidoreductase  decyclizing (HGNTOR), EC 1.13.11.5
   O2 + Homogentisate → H+ + 4 Maleylacetoacetate  (cytosol)
   Genes: PA14_38510

11. Maleylacetoacetate isomerase (MACACI), EC 5.2.1.2, 5.2.1.4
   4 Maleylacetoacetate → 4 Fumarylacetoacetate  (cytosol)
   Genes: PA14_38550 or PA14_32650

12. Fumarylacetoacetase (FUMAC), EC 3.7.1.2
   H2O + 4 Fumarylacetoacetate → Acetoacetate + Fumarate + H+  (cytosol)
   Genes: PA14_38530

13. TYRDH, EC 1.4.3.4, 1.4.3.22, 1.4.9.2, 1.4.3.21, 1.4.99.4
   H2O + O2 + Tyramine ⇌ 4-Hydroxyphenylacetaldehyde + Hydrogen peroxide + Ammonium  (cytosol)

Genes: PA14_53070, PA14_10990, PA14_11000, PA14_10630, PA14_10610, PA14_39100, PA14_10570, PA14_10620, PA14_38530, PA14_38510, PA14_38550, PA14_32650, PA14_10590, PA14_03430, PA14_23500